Phytosterols
organism not stated, Comparative Toxicogenomics Database, MeSH D010840

Interactions in context:
- [ABCG5 protein binds to ABCG8 protein] which affects the transport of Phytosterols (PMID 15683829)
